MNXR129894: cruzipain

Reaction: 2-Aminobenzoyl-KLR + RSKQ-N-(2,4-dinitrophenyl)ethylenediamine = 2-Aminobenzoyl-KLRRSKQ-N-(2,4-dinitrophenyl)ethylenediamine + H2O
Not balanced or not checked.
Compounds:
- 2-Aminobenzoyl-KLR (MNXM162274; sabiorkM:25697)
- RSKQ-N-(2,4-dinitrophenyl)ethylenediamine (MNXM169020; sabiorkM:25748)
- 2-Aminobenzoyl-KLRRSKQ-N-(2,4-dinitrophenyl)ethylenediamine (MNXM165769; sabiorkM:25645)
- H2O (WATER; mnx:WATER), H2O, charge 0, SMILES [H]O[H]
EC numbers: 3.4.21; 3.4.22.51 (cruzipain)

The same reaction in each source database:
- SABIO-RK 10628: H2O + 2-Aminobenzoyl-KLRRSKQ-N-(2,4-dinitrophenyl)ethylenediamine = 2-Aminobenzoyl-KLR + RSKQ-N-(2,4-dinitrophenyl)ethylenediamine
